Organism: Brucella suis biovar 1 (strain 1330)

Sub-pathway: AMP from IMP
Step 1 of 2: Adenylosuccinate synthetase, gene purA (BR1683), UniProt P65879, EC 6.3.4.4
  IMP + L-aspartate + GTP = N(6)-(1,2-dicarboxyethyl)-AMP + GDP + phosphate + 2 H(+) [RHEA:15753]
  Cofactors: Mg(2+)
  Location: Cytoplasm
  Evidence for the pathway: by sequence model

Pathway: AMP biosynthesis via de novo pathway (purine metabolism) in Brucella suis biovar 1 (strain 1330).
